# KCTD family
Organism: Homo sapiens
Source: HGNC, mainclass

Members (21):
1. KCTD1, KCTD10, KCTD11, KCTD12, KCTD13, KCTD14, KCTD15, KCTD16, KCTD17, KCTD18, KCTD19, KCTD2, KCTD20, KCTD21, KCTD3, KCTD4, KCTD5, KCTD6, KCTD7, KCTD8, KCTD9